L-lysine biosynthesis via DAP pathway in Acidithiobacillus ferrooxidans (strain ATCC 53993 / BNL-5-31) (Leptospirillum ferrooxidans (ATCC 53993))

Class: Amino-acid biosynthesis

Sub-pathway: (S)-tetrahydrodipicolinate from L-aspartate
Step 3 of 4: 4-hydroxy-tetrahydrodipicolinate synthase, gene dapA (Lferr_1992), UniProt B5ELM5, EC 4.3.3.7
  L-aspartate 4-semialdehyde + pyruvate = (2S,4S)-4-hydroxy-2,3,4,5-tetrahydrodipicolinate + H2O + H(+) [RHEA:34171]
  Location: Cytoplasm
  Function: Catalyzes the condensation of (S)-aspartate-beta-semialdehyde [(S)-ASA] and pyruvate to 4-hydroxy-tetrahydrodipicolinate (HTPA).
  Evidence for the pathway: by sequence model

Sub-pathway: LL-2,6-diaminopimelate from (S)-tetrahydrodipicolinate (succinylase route)
Step 3 of 3: Succinyl-diaminopimelate desuccinylase, gene dapE (Lferr_1496), UniProt B5ES53, EC 3.5.1.18
  N-succinyl-(2S,6S)-2,6-diaminopimelate + H2O = (2S,6S)-2,6-diaminopimelate + succinate [RHEA:22608]
  Cofactors: Zn(2+), Co(2+)
  Function: Catalyzes the hydrolysis of N-succinyl-L,L-diaminopimelic acid (SDAP), forming succinate and LL-2,6-diaminopimelate (DAP), an intermediate involved in the bacterial biosynthesis of lysine and meso-diaminopimelic acid, an essential component of bacterial cell walls.
  Evidence for the pathway: by sequence model
